Organism: Homo sapiens
Source: HPA subcellular, main location

Members (4):
ARPP19, GNAT3, LRRK2, RASA1

Category: Basal body;Vesicles